Automatic matches of the figure's words to Homo sapiens gene names (unchecked): CYP27A1, CYP7B1, BAAT, CYP3A4

Caption: Bile acid synthesis, conjugation, and biotransformation. Bile acid synthesis in the liver converts cholesterol to bile acids through the classic and alternative pathways. (A) Bile acid synthesis. The classic pathway involves 17 enzymes located in the endoplasmic reticulum, cytosol, mitochondria, and peroxisomes. Four CYP monooxygenases (CYP7A1, CYP8B1, CYP27A1 and CYP7B) are involved in hydroxylation reactions. In the classic pathway, a steroid nucleus undergoes hydroxylation, isomerization, and epimerization first, then oxidative cleavage of the side chain by CYP27A1, and cleavage of the 3-C side chain by peroxisomal β oxidation. CYP7A1 is the first and rate-limiting enzyme in the classic pathway, which synthesizes two primary bile acids (CA and CDCA) in the human liver. CYP8B1 is required for synthesis of CA. CYP27A1 catalyzes side-chain oxidation reactions. The alternative pathway is initiated by CYP27A1, followed by CYP7B1, and then further metabolized as the classic pathway to produce CDCA. (B) Conjugation of bile acids. Amidation (BACS and BAAT), sulfation (SULT2A1), and glucuronidation (UGT1A1, 2B4, and 2B7) at specific positions by specific enzymes are shown. (C) Biotransformation of bile acids. Secondary bile acids CDCA and LCA can be converted to more hydrophilic bile acids in the hepatocytes and intestine. Hydroxylation (by human CYP3A4 or mouse Cyp3a11), epimerization, and dehydroxylation interconverts CDCA to UDCA to LCA as well as other bile acids.
Paper: Nuclear receptors in bile acid metabolism. Tiangang Li, et al. Drug Metab Rev. ;45(1):145-155. PMC3676171, F2
Pathway figure: Bile acid synthesis, conjugation, and biotransformation
